A compound

[Properties]
* Formula: C12H16N6O4S
* Exact mass: 340.0954
* Mol weight: 340.3582

[Reactions]
* Glutathione episulfonium ion <=> this compound (R07119)

[Pathways]
* Metabolism of xenobiotics by cytochrome P450 (map00980)

This compound is S-[2-(N7-Guanyl)ethyl]-N-acetyl-L-cysteine.
KEGG compound C14877

[Cross-references]
* PubChem: 17395875
* ChEBI: 34964
* NIKKAJI: J2.789.643J
